Lipid IV(A) biosynthesis in Xanthomonas campestris pv. campestris (strain ATCC 33913 / DSM 3586 / NCPPB 528 / LMG 568 / P 25)

Class: Glycolipid biosynthesis

Sub-pathway: lipid IV(A) from (3R)-3-hydroxytetradecanoyl-[acyl-carrier-protein] and UDP-N-acetyl-alpha-D-glucosamine
Step 1 of 6: Acyl-[acyl-carrier-protein]--UDP-N-acetylglucosamine O-acyltransferase, gene lpxA (XCC1361), UniProt Q8PAW5, EC 2.3.1.129
  a (3R)-hydroxyacyl-[ACP] + UDP-N-acetyl-alpha-D-glucosamine = a UDP-3-O-[(3R)-3-hydroxyacyl]-N-acetyl-alpha-D-glucosamine + holo-[ACP] [RHEA:67812]
  Location: Cytoplasm
  Function: Involved in the biosynthesis of lipid A, a phosphorylated glycolipid that anchors the lipopolysaccharide to the outer membrane of the cell.
  Evidence for the pathway: by sequence model
Step 2 of 6: UDP-3-O-acyl-N-acetylglucosamine deacetylase, gene lpxC (XCC0731), UniProt Q8PCJ5, EC 3.5.1.108
  a UDP-3-O-[(3R)-3-hydroxyacyl]-N-acetyl-alpha-D-glucosamine + H2O = a UDP-3-O-[(3R)-3-hydroxyacyl]-alpha-D-glucosamine + acetate [RHEA:67816]
  Cofactors: Zn(2+)
  Evidence for the pathway: by sequence model
Step 4 of 6: UDP-2,3-diacylglucosamine hydrolase, gene lpxH (XCC0957), UniProt P58976, EC 3.6.1.54
  UDP-2-N,3-O-bis[(3R)-3-hydroxytetradecanoyl]-alpha-D-glucosamine + H2O = 2-N,3-O-bis[(3R)-3-hydroxytetradecanoyl]-alpha-D-glucosaminyl 1-phosphate + UMP + 2 H(+) [RHEA:25213]
  Cofactors: Mn(2+)
  Location: Cell inner membrane; Peripheral membrane protein; Cytoplasmic side
  Evidence for the pathway: by sequence model
Step 6 of 6: Tetraacyldisaccharide 4'-kinase, gene lpxK (XCC2119), UniProt Q8P8W5, EC 2.7.1.130
  a lipid A disaccharide + ATP = a lipid IVA + ADP + H(+) [RHEA:67840]
  Evidence for the pathway: by sequence model
